Cellular pathways regulated by H2S in renal diseases
Roles of Hydrogen Sulfide Donors in Common Kidney Diseases. Ebenezeri Erasto Ngowi, et al. Front Pharmacol. 2020;11:564281. PMC7751760, F5

The cellular pathways regulated by H2S in renal diseases. Starting from the right-hand side, H2S suppresses the expressions of PDE5, thereby enhancing the production of NO and the activation of cGMP and PKG resulting in the subsequent reduction of BP. Simultaneously, PDE5 inhibition facilitates the phosphorylation of AMPK, resulting in the inactivation of mTORC1 and the corresponding reduction of matrix production. Next, H2S reduces Hcy levels, thereby inducing the dephosphorylation of Akt and the downstream activation of FOXO 1 signaling pathway, leading to the reduction of apoptosis and matrix production. The deactivation of Akt also triggers the activation of GSK3β and inhibition of Fyn leading to the elevation on Nfr2 and consequent rise in the antioxidant status. Similarly, H2S attenuates the activation of TGF-β and its downstream effectors Smad2/3 resulting in the promotion of anti-inflammatory activities. Moreover, H2S prevents the phosphorylation and ubiquitination of IKK complex, thereby facilitating the inhibition of NF-κB and subsequently reducing inflammation. H2S also inhibits TRL4-induced activation of ERK1/2, p38 MAPK, and NLRP3 pathways resulting in the suppression of apoptosis, oxidative stress, and inflammation. H2S, hydrogen sulfide; PDE5, phosphodiesterase type 5; cGMP, cyclic guanosine monophosphate; BP, blood pressure; p-AMPK, phosphorylated AMP-activated protein kinase; mTORC1, the mammalian target of rapamycin complex 1; FOXO1, forkhead box protein O1; Akt, protein kinase B; GSK3β, glycogen synthase kinase β; TGF-ꞵ1, transforming growth factor-beta 1; Smad 2/3/4, mothers against decapentaplegic homolog 2/3/4; IKK, IκB kinase; IκB, inhibitor of nuclear factor kappa B; p50 and p65, nuclear factor kappa B subunits; NF-κB, nuclear factor kappa B; TRL4, Toll-like receptor 4; MyD88, myeloid differentiation primary response 88; MAL, MyD88 adapter-like proteins; IRAK, interleukin-1 receptor-associated kinases; TRAF, tumor necrosis factor receptor-associated factor; TAK1, TGF-α activating kinase 1; TAB 2/3, TAK 1 binding protein 2/3; MKK, MAPK kinases; TRAM, translocating chain-associating membrane protein; TRIF, TIR-domain-containing adapter-inducing interferon β; RIP1, receptor-interacting serine/threonine-protein kinase 1; TBK1, TANK-binding kinase 1; IRF3, interferon regulatory factor 3; ERK1/2, extracellular signal-regulated kinase 1/2; MAPK, mitogen-activated protein kinase; AP-1, activator protein 1; NLPR3, NOD-, LRR-, and pyrin domain-containing protein 3.

Candidate Homo sapiens genes, from OCR of the figure and alias matching: MAL, MYD88, SMAD2, SMAD3, TRAF3, TRAF6, SMAD4, FOXO1, TAB2, TAB3, MKKS, IRF3, FYN
